1,4-naphthoquinone
Caenorhabditis elegans, Comparative Toxicogenomics Database, MeSH C035342

1,4-naphthoquinone results in decreased activity of protein:
- ced-3 (PMID 16699520)

Interactions in context:
- [1,4-naphthoquinone results in decreased activity of CED-3 protein] which results in decreased cleavage of CED-9 protein (PMID 16699520)
